Pseudomonas aeruginosa Lipid X (cpd17069) in ModelSEED biochemistry

formula C28H52NO12P, charge 0

Formed in:
- H2O + UDP-2-NH-(3OH-C12:0),3-O-(3OH-C10:0)glucosamine <=> 2 H+ + UMP + Pseudomonas aeruginosa Lipid X (rxn13884)
Consumed in:
- Pseudomonas aeruginosa Lipid X + UDP-2-NH-(3OH-C12:0),3-O-(3OH-C10:0)glucosamine <=> UDP + H+ + Pseudomonas Lipid A Disaccharide (rxn13874)